EC 2.1.1.B122: tRNA (adenine37)-methyltransferase (BRENDA)
Synonyms: NlmA

Protein:
- Escherichia coli [Fitzsimmons 2016]
- rlmN (A7ZPW0); Escherichia coli, Escherichia coli O139:H28 [Zhao 2017]
- rlmN (P36979); Escherichia coli [Benitez-Paez 2012]

Natural substrates and products:
- S-adenosyl-L-methionine + adenine37 in Escherichia coli tRNAArgACG -> S-adenosyl-L-homocysteine + methyladenine37 in Escherichia coli tRNAArgACG; Escherichia coli [Fitzsimmons 2016]
- S-adenosyl-L-methionine + adenine37 in Escherichia coli tRNAAspGUC -> S-adenosyl-L-homocysteine + methyladenine37 in Escherichia coli tRNAAspGUC; Escherichia coli [Fitzsimmons 2016]
- S-adenosyl-L-methionine + adenine37 in Escherichia coli tRNAGlnCUG -> S-adenosyl-L-homocysteine + methyladenine37 in Escherichia coli tRNAGlnCUG; Escherichia coli [Fitzsimmons 2016]
- S-adenosyl-L-methionine + adenine37 in Escherichia coli tRNAGlnUUG -> S-adenosyl-L-homocysteine + methyladenine37 in Escherichia coli tRNAGlnUUG; Escherichia coli [Fitzsimmons 2016]
- S-adenosyl-L-methionine + adenine37 in Escherichia coli tRNAGluUUC -> S-adenosyl-L-homocysteine + methyladenine37 in Escherichia coli tRNAGluUUC; Escherichia coli [Fitzsimmons 2016]
- S-adenosyl-L-methionine + adenine37 in Escherichia coli tRNAHisGUG -> S-adenosyl-L-homocysteine + methyladenine37 in Escherichia coli tRNAHisGUG; Escherichia coli [Fitzsimmons 2016]

Substrates and products:
- no substrate: adenine 37 in tRNAGlyCCC. Position 38 of tRNAs as a critical determinant of substrate recognition. tRNA methylation requirements are consistent with radical SAM reactivity; Escherichia coli [Fitzsimmons 2016]
- residue U35 and G36 are imprtant for recognition by NmlA; Escherichia coli [Benitez-Paez 2012]
- S-adenosyl-L-methionine + adenine37 in tRNAChimeraUUG -> S-adenosyl-L-homocysteine + 2-methyladenine37 in tRNAChimeraUUG; Escherichia coli [Benitez-Paez 2012]
- S-adenosyl-L-methionine + adenine37 in tRNAChimeraUUG -> S-adenosyl-L-homocysteine + 2-methyladenine37 in tRNAChimeraUUG (the anticodon stem-loop of the tRNA scaffold in the substrate is replaced with the anticodon stem-loop of tRNAGlncmnm5s2UUG); Escherichia coli [Benitez-Paez 2012]

Cofactors:
- 4Fe-4S-center (required for methylation of tRNA); Escherichia coli [Fitzsimmons 2016]
- NADPH (or FldA/Fpr, required for methylation of tRNA); Escherichia coli [Fitzsimmons 2016]

Function:
- physiological function (RlmN is a dual-specificity enzyme that catalyzes methylation of both rRNA and tRNA. The RlmN mutant lacks 2-methyladenine in both tRNA set and in the peptidyl transferase center of 23S RNA. RlmN works in a late step during tRNA maturation by recognizing a precise 3D structure of tRNA. RlmN inactivation increases the misreading of a UAG stop codon); Escherichia coli [Benitez-Paez 2012]

Variants:
- C118A (loss of tRNA methylation activity); Escherichia coli [Fitzsimmons 2016]

Crystal structure:
- QM/MM calculations. Cross-linked RlmN-tRNA intermediate IM2 is formed by the attack of the C355-based methylene radical on the sp2-hybridized C2 of the adenosine ring, corresponding to an energy barrier of 14.4 kcal/mol, and the resolution of IM2 is confirmed to follow a radical fragmentation mechanism. The cleavage of the C'-S' bond of mC355-A37 cross-link is in concert with the deprotonation of C2 by residue C118, which is the rate-limiting step with an energy barrier of 17.4 kcal/mol. The cleavage of the C'-S' bond of IM2 can occur independently, that is, it does not require the loss of an electron of IM2 and the formation of disulfide bond between C355 and C118 as precondition; Escherichia coli [Zhao 2017]

Names used:
- NlmA; Escherichia coli [Benitez-Paez 2012]

References:
[Benitez-Paez 2012] Benitez-Paez, A.; Villarroya, M.; Armengod, M.E. The Escherichia coli RlmN methyltransferase is a dual-specificity enzyme that modifies both rRNA and tRNA and controls translational accuracy (2012), RNA, 18, 1783-1795.
[Fitzsimmons 2016] Fitzsimmons, C.M.; Fujimori, D.G. Determinants of tRNA recognition by the radical SAM enzyme RlmN (2016), PLoS ONE, 11, e0167298 .
[Zhao 2017] Zhao, C.; Dong, L.; Liu, Y. A QM/MM study of the catalytic mechanism of SAM methyltransferase RlmN from Escherichia coli (2017), Proteins, 85, 1967-1974.